Innate immunity (especially the type 1 IFN signaling pathway) and cytokine-induced apoptosis together contribute to beta-cell death
Advances in Knowledge of Candidate Genes Acting at the Beta-Cell Level in the Pathogenesis of T1DM. Haipeng Pang, et al. Front Endocrinol (Lausanne). 2020;11:119. PMC7080653, F2

Innate immunity (especially the type 1 IFN signaling pathway) and cytokine-induced apoptosis together contribute to beta-cell death. (1) When PAMPs are bound by PRRs, including the cytosolic receptors RIG-1 and MDA5 and endosomal TLRs, the interactions can promote the synthesis and secretion of type 1 IFNs. IFN-α/β bind their receptor IFNAR and induce the production of cytokines and chemokines that can cause and worsen insulitis and apoptosis. (2) The signaling pathways underlying cytokine-induced apoptosis mainly include (i) JAK/STAT signaling induced by IFN-γ binding to its receptor IFNGR and (ii) NF-κB and MAPK signaling induced by IL-β/IL-R and TNF-α/TNFR.

Text mining of the figure suggests these Homo sapiens genes: IL1B, TNF, IL1R1, JAK1, JAK2, JAK3, TYK2, STAT1, STAT5A, STAT6, STAT2, STAT3, STAT4, STAT5B, NFKB1, NFKB2, REL, RELA, RELB, CXCL1, CXCL2, CXCL10, CXCL9, CXCL6, CXCL11, CXCL5, CXCL14, CXCL3, CXCL8, PF4, PPBP, CXCL12, CXCL13
